Curated chemical-gene interactions, Comparative Toxicogenomics Database
Organism: Mus musculus

Interactions in context:
- the compound inhibits the reaction [Manganese results in increased expression of TNF mRNA] (PMID 38857675)
- the compound inhibits the reaction [Manganese results in increased expression of TNF protein] (PMID 38857675)
- the compound inhibits the reaction [Manganese results in increased secretion of TNF protein] (PMID 38857675)

Effects on cell and tissue processes:
- the compound inhibits the reaction [Manganese results in decreased cellular metabolic process], in Microglia, Cell Line, Transformed (PMID 38857675)
- the compound inhibits the reaction [[Manganese results in increased detection of oxidative stress] which results in increased abundance of Reactive Oxygen Species], in Microglia, Cell Line, Transformed (PMID 38857675)

Compound: GSK2578215A (MeSH C000600930)
